Reaction: 4-methylumbelliferyl beta-D-glucoside + H2O = beta-D-glucose + 4-methylumbelliferone
Mass and charge balanced.
Compounds:
- 4-methylumbelliferyl beta-D-glucoside (MNXM10225; chebi:91117), C16H18O8, charge 0, SMILES CC1=CC(=O)OC2=C1C=CC(O[C@@H]1O[C@H](CO)[C@@H](O)[C@H](O)[C@H]1O)=C2
- H2O (WATER; mnx:WATER), H2O, charge 0, SMILES [H]O[H]
- beta-D-glucose (MNXM1364060; chebi:15903), C6H12O6, charge 0, SMILES OC[C@H]1O[C@@H](O)[C@H](O)[C@@H](O)[C@@H]1O
- 4-methylumbelliferone (MNXM3866; chebi:17224), C10H8O3, charge 0, SMILES CC1=CC(=O)OC2=C1C=CC(O)=C2

The same reaction in each source database:
- SABIO-RK: H2O + 4-Methylumbelliferyl-beta-D-glucoside = beta-D-Glucose + 4-Methylumbelliferone
- ModelSEED: H2O + 4-methylumbelliferyl glucoside = beta-D-Glucose + Hymecromone

Names: RXN-10769.c; beta-glucosidase; beta-galactosidase; glucosylceramidase
EC numbers: 3.2.1.21 (beta-glucosidase); 3.2.1.23 (beta-galactosidase); 3.2.1.45 (glucosylceramidase)
Source identifiers: SABIO-RK 11999, ModelSEED rxn21109
MetaNetX MNXR130991
